Relations of Homo sapiens PFN2 in Comparative Toxicogenomics Database, through Pathway Commons
This database curates links between chemicals and genes. Its gene-to-gene pairs are inferred by rule, often only because both genes are linked to the same chemical, so the cited papers may not show a direct effect.

PFN2 has its expression controlled by FGF2 [PMID 37664457]; NOG [PMID 27188386]; TP53 [PMID 15016801].
PFN2 has its state changed by ABCC1 [PMID 12018890, 23052202, 26598702]; AQP9 [PMID 15336539, 16968895, 19100828, 23563754, 25953102, 26598702]; CSF3 [PMID 22940758, 26598702]; OGA; SLC2A1 [PMID 17064664, 26598702].
PFN2 is affected by 2,2',4,4'-Tetrabromodiphenyl ether [PMID 31675489]; 2,4-dibromophenyl 2,4,6-tribromophenyl ether [PMID 31675489]; 3,3',4,4',5-pentachlorobiphenyl [PMID 23146750]; 3,3',5,5'-tetrabromobisphenol A [PMID 31675489]; 4,4'-sulfonyldiphenol [PMID 34186270]; 5-fluorouracil [PMID 15352031]; Arsenic Trioxide [PMID 26598702]; Bisphenol B [PMID 34186270]; Glyphosate [PMID 17984146]; aristolochic acid A [PMID 33212167]; benzo[a]pyrene [PMID 24464499]; beta-naphthoflavone [PMID 32858204]; bisphenol A [PMID 31675489, 37567409]; bisphenol F [PMID 34186270]; butan-1-ol [PMID 29432896]; cadmium dichloride [PMID 24527689, 26472689]; cyclosporin A [PMID 20106945, 27989131]; decabromodiphenyl ether [PMID 31675489]; dorsomorphin [PMID 27188386]; enzyme inhibitor [PMID 23301498]; ivermectin [PMID 32959892]; lead(0) [PMID 37386098]; paracetamol [PMID 26690555]; perfluorooctanoic acid [PMID 23146750]; ribonucleotide.
PFN2 is affected by sodium arsenite [PMID 33939924]; trichostatin A [PMID 26272509, 27188386]; tunicamycin [PMID 22378314]; urethane [PMID 28818685]; valproic acid [PMID 17292431, 23179753, 25979313, 26272509, 27188386, 29154799].
PFN2 is in a complex with CAPRIN1.